MNXR167323: reaction in the MetaNetX namespace

Reaction: (9Z)-octadecenoyl-CoA (MNXM1364155) + 1-octadecanoyl-sn-glycero-3-phosphocholine (MNXM734086) = 1-octadecanoyl-2-(9Z-octadecenoyl)-sn-glycero-3-phosphocholine (MNXM32526) + CoA (MNXM727276)
Mass and charge balanced.
Compounds:
- (9Z)-octadecenoyl-CoA (MNXM1364155; chebi:57387), C39H64N7O17P3S, charge -4, SMILES CCCCCCCC/C=C\CCCCCCCC(=O)SCCNC(=O)CCNC(=O)[C@H](O)C(C)(C)COP(=O)([O-])OP(=O)([O-])OC[C@H]1O[C@@H](N2C=NC3=C2N=CN=C3N)[C@H](O)[C@@H]1OP(=O)([O-])[O-]
- 1-octadecanoyl-sn-glycero-3-phosphocholine (MNXM734086; chebi:73858), C26H54NO7P, charge 0, SMILES CCCCCCCCCCCCCCCCCC(=O)OC[C@@H](O)COP(=O)([O-])OCC[N+](C)(C)C
- 1-octadecanoyl-2-(9Z-octadecenoyl)-sn-glycero-3-phosphocholine (MNXM32526; chebi:75034), C44H86NO8P, charge 0, SMILES CCCCCCCC/C=C\CCCCCCCC(=O)O[C@H](COC(=O)CCCCCCCCCCCCCCCCC)COP(=O)([O-])OCC[N+](C)(C)C
- CoA (MNXM727276; chebi:57287), C21H32N7O16P3S, charge -4, SMILES CC(C)(COP(=O)([O-])OP(=O)([O-])OC[C@H]1O[C@@H](N2C=NC3=C2N=CN=C3N)[C@H](O)[C@@H]1OP(=O)([O-])[O-])[C@@H](O)C(=O)NCCC(=O)NCCS

The same reaction in each source database:
- Rhea 37519: 1-octadecanoyl-sn-glycero-3-phosphocholine + (9Z)-octadecenoyl-CoA = 1-octadecanoyl-2-(9Z-octadecenoyl)-sn-glycero-3-phosphocholine + CoA
